Organism: Homo sapiens
Category: Metabolic

## Compounds and other labels in the diagram
L-Threonine

Pathway: L-Threonine Drug Metabolism Pathway (SMP0145306, PW146974)